A pathway in Homo sapiens.

Interactions (the order is not curated; it follows the arrows of the diagram):
1. P7C3 leads to NAMPT
2. NAMPT leads to NAD (dashed line)
3. NAD leads to SIRT1
4. NAD leads to SIRT3
5. SIRT1 inhibits NFKB1
6. SIRT1 leads to (FOXO1, FOXO3, TFAM, TORC2 (TFAM), PPARG)
7. SIRT1 leads to DNA damage (dashed line)
8. SIRT1 inhibits PARP1 (PMID 16628003, 19470756)
9. NFKB1 leads to Inflammation (dashed line)
10. Inflammation inhibits NAMPT
11. DNA damage leads to PARP1
12. PARP1 leads to NAD
13. SIRT3 inhibits (HIF1A, ROS1)
14. SIRT3 leads to TFAM
15. High-fat diet leads to Inflammation
16. FOXO1 leads to NAMPT (dashed line)
17. Resveratrol leads to SIRT1
18. FOXO3 leads to NAMPT (dashed line)
19. Nicotinamide riboside is converted to NAD
20. Aging leads to DNA damage
21. Cockayne syndrome leads to DNA damage
22. Xeroderma pigmentosum -- DNA damage
23. Ataxia telangiectasia -- DNA damage
24. PARP inhibitors inhibits PARP1

Genes and proteins (11): PARP1, TFAM, NFKB1, NAMPT, FOXO1, HIF1A, SIRT1, ROS1, FOXO3, PPARG, SIRT3

Metabolites: Nicotinamide riboside (HMDB0000855), NAD (HMDB0000902), Resveratrol (CAS 501-36-0), PARP inhibitors (CHEBI:83766)

Pathway name: NAD metabolism, sirtuins and aging
Organism: Homo sapiens. WikiPathways WP3630.
Classified as: classic metabolic pathway; Sirtuin mediated pathway; ataxia telangiectasia; xeroderma pigmentosum; aging pathway; Cockayne syndrome

A model for DNA damage, inflammation, NAD+, and aging.
Two key events, the activation of PARP by DNA damage and the decreased NAMPT expression associated with inflammation, lead to decreased SIRT1 and SIRT3 activity in the nucleus and mitochondria, respectively. Decreased SIRT1 activity is associated with further PARP activation and increased DNA damage. Decreased SIRT1 also leads to NF-kB activation and decreased FOXO3a activity, two factors that lead to increased inflammation. These contribute to the establishment of two parallel feed-forward self reinforcing loops that further accelerate the aging process. This process is initiated earlier and faster in patients with DNA damage repair defects (such as CS, XPA, and AT). Mitochondrial function is diminished as a result of decreased SIRT3 activity, leading to mitochondrial protein hyperacetylation, whereas decreased SIRT1 is associated with decreased TFAM (necessary for mitochondrial DNA replication and transcription) and decreased PGC-1a (necessary for mitochondrial biogenesis). Possible therapeutic interventions to restore NAD+ levels are illustrated for each of the key enzymes (red arrows). Based on fig 4 from Verdin.

Proteins on this pathway have targeted assays available via the CPTAC Assay Portal.

Diagram labels: Legend
Notes on components:
- PARP inhibitors: Identifier of Olaparib (known approved PARP inhibitor)
References:
- Kolthur-Seetharam U et al. (2006) Control of AIF-mediated cell death by the functional interplay of SIRT1 and PARP-1 in response to DNA damage. Cell Cycle. PMID 16628003
- Verdin E (2015) NAD⁺ in aging, metabolism, and neurodegeneration. Science. PMID 26785480
- Rajamohan SB et al. (2009) SIRT1 promotes cell survival under stress by deacetylation-dependent deactivation of poly(ADP-ribose) polymerase 1. Mol Cell Biol. PMID 19470756